Sptlc2, serine palmitoyltransferase, long chain base subunit 2 (Mus musculus)
============================================================

Lipid-related gene in the LIPID MAPS Proteome Database (LMP002957). Gene ID 20773. UniProt P97363.

Synonyms: AI173915; LCB2; mKIAA0526
Alternate names: serine palmitoyltransferase 2; LCB 2; LCB2a; SPT 2; serine-palmitoyl-CoA transferase 2; long chain base biosynthesis protein 2; long chain base biosynthesis protein 2a
Map Location: 12 12 E
EC Number: 2.3.1.50
Catalytic Activity: Palmitoyl-CoA + L-serine = CoA + 3-dehydro-D- sphinganine + CO(2).
Cofactor: Name=pyridoxal 5'-phosphate; Xref=ChEBI:CHEBI:597326; Evidence={ECO:0000250};
Function: Serine palmitoyltransferase (SPT). The heterodimer formed with LCB1/SPTLC1 constitutes the catalytic core. The composition of the serine palmitoyltransferase (SPT) complex determines the substrate preference. The SPTLC1-SPTLC2-SPTSSA complex shows a strong preference for C16-CoA substrate, while the SPTLC1-SPTLC2-SPTSSB complex displays a preference for C18-CoA substrate (By similarity). {ECO:0000250}.
Pathway: Lipid metabolism; sphingolipid metabolism.
Similarity: Belongs to the class-II pyridoxal-phosphate-dependent aminotransferase family. {ECO:0000305}.
Subcellular Location: Endoplasmic reticulum membrane {ECO:0000269 PubMed:1317856}; Single-pass membrane protein {ECO:0000269 PubMed:1317856}.
Subunit: Heterodimer with SPTLC1. Component of the serine palmitoyltransferase (SPT) complex, composed of LCB1/SPTLC1, LCB2 (SPTLC2 or SPTLC3) and ssPT (SPTSSA or SPTSSB) (By similarity). {ECO:0000250}.
Tissue Specificity: Expressed in a variety of tissues.
KEGG pathways: Sphingolipid metabolism
BioCyc pathways: ceramide biosynthesis
GO function: pyridoxal phosphate binding (IEA); serine C-palmitoyltransferase activity (IDA)
GO process: ceramide biosynthetic process (IMP); sphinganine biosynthetic process (IDA); sphingomyelin biosynthetic process (IMP); sphingosine biosynthetic process (IMP)
GO component: integral component of membrane (IEA); mitochondrion (IDA); serine C-palmitoyltransferase complex (ISA)
Domains: Aminotransferase, class I/classII; Aminotransferase, class-II, pyridoxal-phosphate binding site; Pyridoxal phosphate-dependent transferase; Pyridoxal phosphate-dependent transferase, major region, subdomain 1; Pyridoxal phosphate-dependent transferase, major region, subdomain 2